# IL1RAP
Type: protein
Organism: Homo sapiens
Identifier: Q9NPH3
Protein name: Interleukin-1 receptor accessory protein

Targets:
IL1RAP up-regulates IL1R1 by binding. PMID 12530978
IL1RAP down-regulates the activity of TOLLIP by binding. PMID 10854325